cobaltiprotoporphyrin
organism not stated, Comparative Toxicogenomics Database, MeSH C007095

Cobaltiprotoporphyrin results in decreased susceptibility to protein modified form:
- AGT (PMID 15226216)

Cobaltiprotoporphyrin results in increased activity of protein:
- HMOX1 (PMID 12690112)

Cobaltiprotoporphyrin results in increased expression of:
- HMOX1 (PMID 16524951)

Interactions in context:
- tin protoporphyrin IX inhibits the reaction [cobaltiprotoporphyrin results in decreased susceptibility to AGT protein modified form] (PMID 15226216)
- cobaltiprotoporphyrin promotes the reaction [[PDGFA protein binds to PDGFB protein] which results in increased expression of and results in increased activity of HMOX1 protein] (PMID 12690112)
- [cobaltiprotoporphyrin results in increased activity of HMOX1 protein] results in decreased susceptibility to [PDGFA protein binds to PDGFB protein] (PMID 12690112)
- cobaltiprotoporphyrin inhibits the reaction [[PDGFA protein binds to PDGFB protein] which results in increased phosphorylation of MAPK1 protein] (PMID 12690112)
- cobaltiprotoporphyrin inhibits the reaction [[PDGFA protein binds to PDGFB protein] which results in increased phosphorylation of MAPK3 protein] (PMID 12690112)
